Acetylcarnosine (Homo sapiens): relations recorded in Recon X
These relations were computed from reaction records, so a cited paper may support only one of the underlying steps.

Acetylcarnosine is produced from acetyl-CoA(4-) [PMID 1127438, 9916263, 11390029]; carnosine [PMID 1127438, 9916263, 11390029].
Acetylcarnosine is used to produce acetyl-CoA(4-) [PMID 1127438, 9916263, 11390029]; carnosine [PMID 1127438, 9916263, 11390029].
Acetylcarnosine reacts with coenzyme A(4-) [PMID 1127438, 9916263, 11390029].